A KEGG ortholog group

## Pathways
- Calcium signaling pathway (map04020)
- cAMP signaling pathway (map04024)
- Neuroactive ligand-receptor interaction (map04080)
- Neuroactive ligand signaling (map04082)
- PI3K-Akt signaling pathway (map04151)
- Cholinergic synapse (map04725)
- Regulation of actin cytoskeleton (map04810)
- Alzheimer disease (map05010)
- Pathways of neurodegeneration - multiple diseases (map05022)

## Functional classification
- KEGG Orthology (KO) > Brite Hierarchies > Protein families: signaling and cellular processes > G protein-coupled receptors
- G protein-coupled receptors > Rhodopsin family > Biogenic amine > Acetylcholine (muscarinic)

Name of this ortholog: muscarinic acetylcholine receptor M1
KEGG ortholog K04129
Symbol: CHRM1

## Genes in model organisms
- Homo sapiens (human): CHRM1
- Mus musculus (house mouse): Chrm1
- Rattus norvegicus (rat): Chrm1
- Danio rerio (zebrafish): chrm1a, chrm1b

## Cross-references
- GO: 0016907
- TC: 9.A.14.3.2

## References
- Shapiro RA et al. Isolation, sequence, and functional expression of the mouse M1 muscarinic acetylcholine receptor gene. J Biol Chem 263:18397-403 (1988) PMID:2848036
